Compound: Rhizobitoxine
KEGG compound C21887
Also called: (2S,3E)-2-Amino-4-[(2R)-2-amino-3-hydroxypropoxy]but-3-enoate

Reactions:
  Dihydrorhizobitoxine + 2 Reduced ferredoxin + Oxygen + 2 H+ <=> Rhizobitoxine + 2 Oxidized ferredoxin + 2 H2O (R12074, EC 1.14.19.61)
